# CNNM3
Organism: Homo sapiens
Identifier: Q8NE01
Protein name: Metal transporter CNNM3

Regulation collected from pathway and interaction resources:
- AR (Androgen receptor) regulates transcription of CNNM3 [HTRIdb; PMID 20610535]
- Binding partners, no direction known: FHL3 [HuRI, IntAct; PMID 21516116, 25416956, 32296183]; HNRNPK [HPRD, HuRI, SPIKE; PMID 16189514, 16713569]; KRTAP10-8 [HuRI, IntAct; PMID 25416956, 32296183]; KRTAP10-9 [HuRI, IntAct; PMID 25416956, 32296183]; KRTAP4-12 [HPRD, SPIKE; PMID 16189514, 16713569]; KRTAP5-9 [HuRI, IntAct; PMID 25416956, 32296183]; MDFI [HPRD, HuRI, IntAct, SPIKE; PMID 16189514, 19060904, 32296183, 16713569]; PTP4A2 [HINT, IntAct, SPIKE; PMID 17353931, 24632616, 27856537, 28246390, 28330616, 33961781, 17145710]; PTP4A3 [HINT, SPIKE; PMID 17353931, 28246390, 17145710]; RBPMS [HPRD, HuRI, SPIKE; PMID 16189514, 16713569]

Intercellular roles and location: cell surface, extracellular, intracellular, plasma membrane, plasma membrane transmembrane, transmembrane